BLZF1 (Homo sapiens): relations recorded in Comparative Toxicogenomics Database
Gene-to-gene relations here were derived automatically, often by joining two papers through a shared chemical. They need not mean that one gene acts on the other.

BLZF1 is affected by 17beta-estradiol [PMID 19429434, 22574217]; Arsenic Trioxide [PMID 15761015]; CGP 52608 [PMID 28238834]; Copper [PMID 20971185]; Delta(9)-tetrahydrocannabinol [PMID 29691375, 30283037]; N(alpha)-methyl-L-tryptophan [PMID 31054353]; aflatoxin B1 [PMID 27153756]; all-trans-retinoic acid [PMID 33167477]; butan-1-ol [PMID 29432896]; caffeine [PMID 35688186]; copper(II) sulfate [PMID 19549813]; coumestrol [PMID 19167446]; crocidolite asbestos [PMID 29523930]; cyclosporin A [PMID 20106945, 27989131]; disodium selenite [PMID 18175754]; formaldehyde [PMID 20655997]; hydrogen peroxide [PMID 21179406]; methyl methanesulfonate [PMID 23649840]; perfluorooctane-1-sulfonic acid [PMID 27153767]; raloxifene hydrochloride [PMID 19429434]; silicon dioxide [PMID 23221170, 25351596]; temozolomide [PMID 31758290]; urethane [PMID 28818685]; valproic acid [PMID 23179753, 29154799].
BLZF1 is in a complex with RORA.